Caption: HPLC area %.
Paper: Asymmetric Synthesis of a 5,6,7,8-Tetrahydro-1,6-naphthyridine Scaffold Leading to Potent Retinoid-Related Orphan Receptor γt Inverse Agonist TAK-828F. Ryoji Tsuruoka, et al. J Org Chem. 2020 Aug 21;85(16):10797-10805. PMC7445745, SF7
Pathway figure: Asymmetric Synthesis of a 5,6,7,8-Tetrahydro-1,6-naphthyridine Scaffold Leading to Potent Retinoid-Related Orphan Receptor Gt Inverse Agonist TAK-828F
